Zebra mir9 22 07 2011 (SBML model, repository sybila/biodivine-boolean-models)

This Boolean model displays the subtle role of miR-9 in the course of neural specification in zebra fish.
The node P denotes a proliferating progenitor state (P=1, N=0). It is defined by the expression of Her6 and/or Zic5. The node N denotes the differentiation of a progenitor into a neural precursor (N=1, N=0).
By inhibiting genes (Her6, Zic5 and HuC) with opposite effects on neural differentiation, miR-9 activity generates an third, ambivalent stable state (P=0; N=0). This state is poised for responding to both progenitor maintenance and commitment cues.
Model simulations qualitatively recapitulate all the experimental results presented in Coolen et al (submitted), for the wild-type as well as for various mutant situations (including loss-of-functions, ectopic gene expressions, and miR-9 target protection by morpholinos).


Species
- miR-9: symbol miR9; levels 0-1. miR-9 expression starts at late stages of embryogenesis, in progenitor cells and freshly determined neuronal precursors. miR-9 expression is absent from differentiating precursors. Several studies showed that miR-9 tends to favor neuronal differentiation over progenitor proliferation (Leucht et al., 2008; Packer et al., 2008; Shibata et al., 2008; Yoo et al., 2009; Zhao et al., 2009; Bonev et al., 2011; Shibata et al., 2011). In contrast, Delaloy et al. (2010) demonstrated that miR-9 promotes proliferation of human neural precursors cells, suggesting that miR-9 function is context-dependent (G
- her6: symbol Her6; levels 0-1. Her6 is a transcriptional repressor of the hairy/enhancer-of-split family involved in progenitor maintenance. Her6 is the direct ortholog of the mammalian gene Hes1 (Pasini et al., 2001) and is a member of the hairy/enhancer-of-split family of transcription factors-encoding genes (Hes). In rodents, there is compelling evidence that Hes1, as an effector of the Notch signaling pathway, prevents precocious differentiation of progenitors, notably through the direct inhibition of proneural factors (Hatakeyama et al., 2004). Likewise, a role of her6 in the maintenance of progenitor pools in the zebr
- zic5: symbol Zic5; levels 0-1. Zic5 is a zinc finger transcription factor involved in progenitor maintenance. Zic transcription factors act at different steps of neural development (Aruga, 2004). Like Hes proteins, some Zic factors have been shown to favor proliferation of neural progenitors and repress proneural factors expression (Inoue et al., 2007; Elsen et al., 2008). In zebrafish zic5 cooperates with zic2a in the regulation of tectal proliferation (Nyholm et al., 2007).
- elavl3/HuC: symbol HuC; levels 0-1. HuC is a RNA-binding protein encoded by the gene elavl3 and expressed in neuronal precursors. HuC has been shown to promote cell cycle exit and neuronal maturation. Hu proteins have been shown to promote neuronal maturation by increasing the stability and/or translation of target messenger RNAs encoding neuron specific factors, such as Mapt (Tau) (Aranda-Abreu et al., 1999) and neurofilament M (Antic et al., 1999). Over-expression of Hu proteins has also been shown to promote cell cycle arrest (Akamatsu et al., 1999; Yano et al., 2005), and, in the mouse rhombencephalon, over-expression of ela
- Progenitor: symbol P; levels 0-1. P denotes a cycling progenitor. It is characterized by the expression of Her6 and/or Zic5.
- Neural Precursor: symbol N; levels 0-1. N denotes a neuronal precursor, on the way to cell-cycle exit and neuronal maturation. It is defined by the expression of HuC.

Logical rules
- miR-9: level 1 if Her6 = 0 and N = 0; otherwise 0
   inputs: her6 (inhibits), Neural Precursor (inhibits)
- her6: level 1 if miR9 = 0 and N = 0; otherwise 0
   inputs: miR-9 (inhibits), Neural Precursor (inhibits)
- zic5: level 1 if miR9 = 0 and N = 0; otherwise 0
   inputs: miR-9 (inhibits), Neural Precursor (inhibits)
- elavl3/HuC: level 1 if miR9 = 0 and P = 0; otherwise 0
   inputs: miR-9 (inhibits), Progenitor (inhibits)
- Progenitor: level 1 if Her6 = 0 and Zic5 = 1 or Her6 = 1; otherwise 0
   inputs: her6 (activates), zic5 (activates)
- Neural Precursor: level 1 if HuC = 1; otherwise 0
   inputs: elavl3/HuC (activates)